# Indole-3-acetate + 2-Oxoglutarate + Oxygen <=> 2-Oxoindole-3-acetate + Succinate + CO2
KEGG reaction R12501

## Equation
Indole-3-acetate + 2-Oxoglutarate + Oxygen <=> 2-Oxoindole-3-acetate + Succinate + CO2

## Compounds
- Oxygen (C00007, O2)
- CO2 (C00011, CO2)
- 2-Oxoglutarate (C00026, C5H6O5)
- Succinate (C00042, C4H6O4)
- Indole-3-acetate (C00954, C10H9NO2)
- 2-Oxoindole-3-acetate (C22202, C10H9NO3)

## Substrate-product pairs
- Indole-3-acetate / 2-Oxoindole-3-acetate (RC03549)

## Pathways
- Tryptophan metabolism (map00380)

## Enzymes
- (EC 1.14.11.-)

## Orthologs
- 2-oxoglutarate-dependent dioxygenase (DAO, K23947): Arabidopsis AT1G14120, AT1G14130

## Comment
- 2-oxoglutarate-dependent dioxygenase
